Relations of Homo sapiens all-cis-icosa-8,11,14-trienoate in HumanCyc, through Pathway Commons
The pairs below are inferred automatically from reactions and complexes. Any citations are for those, not for the pair itself.

all-cis-icosa-8,11,14-trienoate is used to produce prostaglandin G1(1-).